# 12-Demethyl-11,12-dehydropaspaline
KEGG compound C20534

Properties:
Formula: C27H35NO2
Exact mass: 405.2668
Mol weight: 405.57

Reactions:
Paspaline B + NADPH + H+ + Oxygen <=> 12-Demethyl-11,12-dehydropaspaline + NADP+ + H2O + Formate (R10356, EC 1.14.13.-)
12-Demethyl-11,12-dehydropaspaline + Oxygen + NADPH + H+ <=> beta-PC-M6 + NADP+ + H2O (R10357, EC 1.14.13.-)
12-Demethyl-11,12-dehydropaspaline + 3 Oxygen + 3 NADPH + 3 H+ <=> Terpendole I + 3 NADP+ + 3 H2O (R10379, EC 1.14.13.-)
12-Demethyl-11,12-dehydropaspaline <=> Terpendole B (R10570)

Pathways:
Indole diterpene alkaloid biosynthesis (map00403)
Biosynthesis of secondary metabolites (map01110)

Cross-references:
PubChem: 172232280
